SSY5 (SGD:S000003692)
GO-CAM causal activity model. Organism: Saccharomyces cerevisiae S288C.

Annotated activities:
- SSY5 acts in protein processing [PMID 16778074]
- SSY5 acts in protein autoprocessing [PMID 29661936]
- SSY5 acts in response to amino acid [PMID 11154269]
- SSY5 has serine-type endopeptidase activity; input STP2 [PMID 29661936]
- SSY5 has serine-type endopeptidase activity; input STP1 [PMID 29661936]
- SSY5 has serine-type endopeptidase activity [PMID 16524914]
Other statements:
- SSY5 (located in plasma membrane) [PMID 11154269]